Pathway figure: How oncometabolites can modulate radiosensitivity
Paper: Oncometabolites and the response to radiotherapy. Kexu Xiang, et al. Radiat Oncol. 2020;15:197. PMC7429799, F2
Candidate Mus musculus genes, from OCR of the figure and alias matching: fh, oh, Hif1a

Caption: Schematic representation of how oncometabolites can modulate radiosensitivity. The indicated oncometabolites (orange) can accumulate as a consequence of mutations of TCA cycle enzymes or environmental cues, such as hypoxia and even without oncogenic mutations e.g. by pharmacologic inhibition of SLC25A1. 2-HG, succinate and fumarate induce metabolic reprogramming and a “pseudo-hypoxic phenotype” via stabilisation of HIF1α. Moreover, indicated oncometabolites are competitive inhibitors of the αKG-dependent KDM and TET families of epigenetic enzymes, thereby modulating DNA repair and pathway choice and offer novel therapeutic opportunities with IR. αKG = α-Ketoglutarate, C = cytosine, K = Lysin, L/D-2-HG = L/D-2-hydroxyglutarate, mt = mutant, Orange colour represents increased metabolite levels
